Medullomyoblastoma
Organism: Homo sapiens
Source: DisGeNet, disease

Members (43):
1. APC, ATOH1, BRCA2, BRD2, BRD3, BRD4, CCNE1, CDK6, CTNNB1, DNMT1, EHMT1, ERBB2, ESR2, FLI1, HIC1, IRS2, KAT6A, KDM4B, KDM4C, L3MBTL2, L3MBTL3, MPL, MYC, MYCL, MYCN, OTX2, PDGFRA, PIK3CG, PRAME, PTCH1, PTCH2, RASSF1, S100A10, S100A4, S100A6, SCG5, SCML2, SKP2, SMYD4, STAT3, STRADA, SUFU, VAV1